Pathway figure: “Sweet Spot” of Targeting Tumor Metabolism in Ovarian Cancers
Paper: The “Sweet Spot” of Targeting Tumor Metabolism in Ovarian Cancers. Katelyn Tondo-Steele, et al. Cancers (Basel). 2022 Oct;14(19):4696. PMC9562887, F1

Caption: Metabolomic pathways of the cell. Glucose enters the cell through the bloodstream via GLUT1 transporters. Glucose then is broken down by glycolysis producing 2 ATPs and pyruvate. Pyruvate is then transferred to the TCA cycle, which generates NADH and FADH. NADH and FADH transfer their electrons through oxidative phosphorylation (OXPHOS) to generate ATP. Fatty acids are broken down as an alternative form of energy for the cell. Fatty acids enter the cell through membrane transporters. Fatty acids then undergo beta-oxidation, which results in the production of acetyl-CoA. Acetyl-CoA then enters the TCA cycle, which again produces NADH and FADH to use in the OXPHOS pathway. Abbreviations: FAS: fatty acid synthetase; HKII: hexokinase II; ATP: adenosine triphosphate.
